Cyth1 (MGI:MGI:1334257)
GO-CAM causal activity model. Organism: Mus musculus.

Annotated activities:
- Cyth1 acts causally upstream of or within establishment of epithelial cell polarity [mutant phenotype: PMID 20080746]
- Cyth1 has protein binding; input Frmd4a [physical interaction: PMID 20080746]
Other statements:
- Cyth1 (located in bicellular tight junction (part of intestine epithelium; part of intestinal epithelial cell)) [direct assay: PMID 20080746]